N-acetylmuramoyl-L-alanine amidase
KEGG ortholog K22409
Symbol: sle1
EC: 3.5.1.28

## Functional classification
KEGG Orthology (KO) > Not Included in Pathway or Brite > Unclassified: metabolism > Enzymes with EC numbers
Enzymes > 3. Hydrolases > 3.5  Acting on carbon-nitrogen bonds, other than peptide bonds > 3.5.1  In linear amides > 3.5.1.28  N-acetylmuramoyl-L-alanine amidase

## Cross-references
COG: COG1388 COG3942
GO: 0008745
CAZy: CBM50

## References
Kajimura J et al. Identification and molecular characterization of an N-acetylmuramyl-L-alanine amidase Sle1 involved in cell separation of Staphylococcus aureus. Mol Microbiol 58:1087-101 (2005) doi:10.1111/j.1365-2958.2005.04881.x
